A KEGG ortholog group

## Functional classification
- KEGG Orthology (KO) > Brite Hierarchies > Protein families: genetic information processing > Spliceosome
- Spliceosome > Other splicing related proteins > Spliceosome associated proteins (SAPs) > Other SAPs

This ortholog is CRS2-associated factor 1, chloroplastic.
KEGG ortholog K27709
Symbol: CAF1

## Genes in model organisms
- Arabidopsis thaliana (thale cress): CAF1
- Oryza sativa japonica (Japanese rice): OsJ_01906

## References
- Asakura Y and Barkan A. Arabidopsis orthologs of maize chloroplast splicing factors promote splicing of orthologous and species-specific group II introns. Plant Physiol 142:1656-63 (2006) PMID:17071648
